Regulators of Iron Homeostasis: New Players in Metabolism, Cell Death, and Disease
Regulators of Iron Homeostasis: New Players in Metabolism, Cell Death, and Disease. Alexander R. Bogdan, et al. Trends Biochem Sci. ;41(3):274-286. PMC4783254, F2

Ferroptosis appears to occur as a consequence of two cellular events: disruption of the cellular antioxidant pool and an increase of intracellular iron, leading to a buildup of toxic lipid peroxides. Chemical compounds such as erastin and sorafenib as well as p53 signaling disrupt cysteine transport, leading to depletion of cellular antioxidant glutathione (GSH). GSH depletion also occurs during ischemia/reperfusion (I/R) injury, wherein oxidative stress overwhelms the cellular antioxidant capacity. Loss of GSH inhibits glutathione peroxidase 4 (GPX4), a key lipid reduction enzyme. Increase in intracellular iron by erastin treatment, iron regulatory protein 2 (IRP2) activity, and iron-loaded transferrin after I/R injury also contribute to the accumulation of lipid peroxides and death by ferroptosis. Inhibitors of ferroptosis function by detoxifying lipid peroxides (ferrostatin 1) or decreasing intracellular iron [iron chelators, heat shock protein B1 (HSBP1)]. The pathway from lipid peroxides to ferroptotic cell death is still not determined; future studies should show if lipid peroxides are the terminal effectors of ferroptosis or if additional ferroptosis mediator/effector molecules are downstream.

Text mining of the figure suggests these Homo sapiens genes: HSPB1, TF, GPX4
